EC 2.7.1.145: deoxynucleoside kinase (BRENDA) (part 4 of 4)
Reaction: ATP + 2'-deoxynucleoside = ADP + 2'-deoxynucleoside 5'-phosphate

Protein in Anopheles gambiae: dNK (Q86LB8) [Knecht 2003]; dNK (Q86LB8) (gene dnk) [Slot Christiansen 2015]
Natural substrates and products in Anopheles gambiae: ATP + 2'-deoxyadenosine -> ADP + 2'-deoxyadenosine 5'-phosphate [Knecht 2003, Slot Christiansen 2015]; ATP + 2'-deoxycytidine -> ADP + 2'-deoxycytidine 5'-phosphate [Knecht 2003, Slot Christiansen 2015]; ATP + 2'-deoxyguanosine -> ADP + 2'-deoxyguanosine 5'-phosphate [Knecht 2003, Slot Christiansen 2015]; ATP + 2'-deoxythymidine -> ADP + 2'-deoxythymidine 5'-phosphate [Knecht 2003, Slot Christiansen 2015]; ATP + 2'-deoxyribonucleoside -> ADP + 2'-deoxyribonucleoside 5'-phosphate [Slot Christiansen 2015]; the multisubstrate kinase from from Anopheles gambiae (AgdNK) prefers purines [Slot Christiansen 2015]
Substrates and products in Anopheles gambiae: ATP + (E)-5-(2-bromovinyl)-2'-deoxyuridine -> ADP + (E)-5-(2-bromovinyl)-2'-deoxyuridine 5'-phosphate (high activity) [Knecht 2003]; ATP + 1-beta-D-arabinofuranosylcytosine -> ADP + 1-beta-D-arabinofuranosylcytosine 5'-phosphate (low activity) [Knecht 2003]; ATP + 1-beta-D-arabinofuranosylthymine -> ADP + 1-beta-D-arabinofuranosylthymine 5'-phosphate (low activity) [Knecht 2003]; ATP + 2',3'-didehydro-3'-deoxythymidine -> ADP + 2',3'-didehydro-3'-deoxythymidine 5'-phosphate (low activity) [Knecht 2003]; ATP + 2'-deoxycytidine -> ADP + 2'-deoxycytidine 5'-phosphate (high activity) [Knecht 2003]; ATP + 2'-deoxyguanosine -> ADP + 2'-deoxyguanosine 5'-phosphate (high activity) [Knecht 2003]; ATP + 2-chloro-2'-deoxyadenosine -> ADP + 2-chloro-2'-deoxyadenosine 5'-phosphate (best substrate) [Knecht 2003]; ATP + 5-fluoro-2'-deoxyuridine -> ADP + 5-fluoro-2'-deoxyuridine 5'-phosphate [Knecht 2003]; ATP + stavudine -> ADP + stavudine phosphate (anti-HIV nucleoside analogue) [Knecht 2003]; substrate specificity, no activity with cytidine, adenine, guanine, and thymine, no activity with dideoxynucleosides, and with 3'-azido-2',3'-didehydro-3'-deoxythymidine [Knecht 2003]; ATP + 2'-deoxyadenosine -> ADP + 2'-deoxyadenosine 5'-phosphate (48% of the activity with 2'-deoxythymidine) [Slot Christiansen 2015]; ATP + 2'-deoxycytidine -> ADP + 2'-deoxycytidine 5'-phosphate (99% of the activity with 2'-deoxythymidine) [Slot Christiansen 2015]; ATP + 2'-deoxyguanosine -> ADP + 2'-deoxyguanosine 5'-phosphate (83% of the activity with 2'-deoxythymidine) [Slot Christiansen 2015]; ATP + 2'-deoxythymidine -> ADP + 2'-deoxythymidine 5'-phosphate (best substrate) [Slot Christiansen 2015]; substrate binding of non-TK1-like dNKs, overview [Slot Christiansen 2015]
Cofactors in Anopheles gambiae: ATP [Knecht 2003, Slot Christiansen 2015]
Metals and ions in Anopheles gambiae: Mg2+ [Knecht 2003]; Mg2+ (required) [Slot Christiansen 2015]
KM in Anopheles gambiae: 0.0058 mM for 2'-deoxythymidine (pH 8.0, recombinant enzyme) [Knecht 2003]; 0.0095 mM for 2'-deoxyguanosine (pH 8.0, recombinant enzyme) [Knecht 2003]; 0.0126 mM for 2'-deoxycytidine (pH 8.0, recombinant enzyme) [Knecht 2003]; 0.0181 mM for 2'-deoxyadenosine (pH 8.0, recombinant enzyme) [Knecht 2003]
kcat in Anopheles gambiae: 0.014 s-1 for 2'-deoxythymidine (pH 8.0, recombinant enzyme) [Knecht 2003]; 0.019 s-1 for 2'-deoxyguanosine (pH 8.0, recombinant enzyme) [Knecht 2003]; 0.021 s-1 for 2'-deoxyadenosine (pH 8.0, recombinant enzyme) [Knecht 2003]; 0.03 s-1 for 2'-deoxycytidine (pH 8.0, recombinant enzyme) [Knecht 2003]
Specific activity in Anopheles gambiae: substrate specificities of cell lines [Knecht 2003]
Function in Anopheles gambiae: evolution (evolution of dNKs, overview. The two families of dNKs, the TK1-like kinases and the non-TK1-like kinases, have overall unique monomer structures and only share significant protein sequence similarity at the Ploop, a glycine rich ATP binding domain close to the N-terminus. This suggests that the two families have different evolutionary origins. The insect dNK is a non-TK1 like kinase) [Slot Christiansen 2015]; structure of non-TK1 like kinases, overview [Slot Christiansen 2015]
Source tissue in Anopheles gambiae: 4a-2s4 cell [Knecht 2003]; L3-5-3 cell [Knecht 2003]; Sua1.1 cell [Knecht 2003]
pH optimum in Anopheles gambiae: 8 (assay at) [Knecht 2003]
Cloning in Anopheles gambiae: DNA and amino acid sequence determination and analysis, overexpression in TK-deficient Escherichia coli strain KY895 as GST-fusion protein [Knecht 2003]
Purification in Anopheles gambiae: native enzyme from cell lines in a 5-step procedure, recombinant GST-fusion enzyme from Escherichia coli strain KY895 by GST-affinity chromatography [Knecht 2003]
Application in Anopheles gambiae: medicine (enzyme with increased specificity towards certain analogues can be used as a suicide gene in combined gene/chemotherapy treatment of cancer) [Knecht 2003]; synthesis (enzyme can be utilized in industrial large-scale production of dNTPs and analogues, used for DNA synthetic reactions, giving a higher yield and less toxic byproducts compared to chemical processes) [Knecht 2003]
Names used in Anopheles gambiae: dNK [Knecht 2003, Slot Christiansen 2015]; multisubstrate deoxyribonucleoside kinase [Knecht 2003]; AgdNK [Slot Christiansen 2015]

Protein in Xenopus laevis: tk2.S (Q8UVZ9) (putative) [Knecht 2002b]
Natural substrates and products in Xenopus laevis: ATP + 2'-deoxycytidine -> ADP + 2'-deoxycytidine 5'-phosphate [Knecht 2002b]; ATP + 2'-deoxythymidine -> ADP + 2'-deoxythymidine 5'-phosphate [Knecht 2002b]
Substrates and products in Xenopus laevis: ATP + 1-beta-D-arabinofuranosylcytosine -> ADP + 1-beta-D-arabinofuranosylcytosine 5'-phosphate [Knecht 2002b]; ATP + 1-beta-D-arabinofuranosylthymine -> ADP + 1-beta-D-arabinofuranosylthymine 5'-phosphate [Knecht 2002b]; ATP + 2',3'-dideoxycytidine -> ADP + 2',3'-dideoxycytidine 5'-phosphate (low activity) [Knecht 2002b]; ATP + 2',3'-dideoxythymidine -> ADP + 2',3'-dideoxythymidine 5'-phosphate (low activity) [Knecht 2002b]; ATP + 2'-deoxyadenosine -> ADP + 2'-deoxyadenosine 5'-phosphate [Knecht 2002b]; ATP + 2'-deoxyguanosine -> ADP + 2'-deoxyguanosine 5'-phosphate [Knecht 2002b]; ATP + 2'-deoxythymidine -> ADP + 2'-deoxythymidine 5'-phosphate (best substrate) [Knecht 2002b]; ATP + 2-chloro-2'-deoxyadenosine -> ADP + 2-chloro-2'-deoxyadenosine 5'-phosphate (low activity) [Knecht 2002b]; ATP + 3'-azido-2',3'-didehydro-3'-deoxythymidine -> ADP + 3'-azido-2',3'-didehydro-3'-deoxythymidine 5'-phosphate (low activity) [Knecht 2002b]; ATP + 5-fluoro-2'-deoxyuridine -> ADP + 5-fluoro-2'-deoxyuridine 5'-phosphate (high activity) [Knecht 2002b]; ATP + 9-beta-D-arabinofuranosyladenine -> ADP + 9-beta-D-arabinofuranosyladenine 5'-phosphate (very low activity) [Knecht 2002b]; ATP + cytidine -> ADP + cytidine 5'-phosphate (very low activity) [Knecht 2002b]; ATP + deoxyuridine -> ADP + deoxyuridine 5'-phosphate (high activity) [Knecht 2002b]; ATP + uridine -> ADP + uridine 5'-phosphate (very low activity) [Knecht 2002b]; substrate specificity, no activity with fludarabine, 3'-deoxyadenosine, 2',3'-didehydro-3'-deoxythymidine, 2-deoxyribose, dideoxyadenosine, dideoxyguanosine, adenosine, and guanosine [Knecht 2002b]
Cofactors in Xenopus laevis: ATP [Knecht 2002b]
Metals and ions in Xenopus laevis: Mg2+ [Knecht 2002b]
Inhibitors (-) in Xenopus laevis: dCTP (competitive versus ATP, feedback inhibition) [Knecht 2002b]; dTTP (competitive versus ATP, feedback inhibition) [Knecht 2002b]
Ki in Xenopus laevis: inhibition kinetics, overview [Knecht 2002b]
KM in Xenopus laevis: kinetics [Knecht 2002b]; 0.0025 mM for ATP [Knecht 2002b]; 0.031 mM for 2'-deoxycytidine [Knecht 2002b]; 0.138 mM for 2'-deoxythymidine [Knecht 2002b]; 1.2 mM for 2'-deoxyguanosine [Knecht 2002b]; 2.1 mM for 2'-deoxyadenosine [Knecht 2002b]
Specific activity in Xenopus laevis: substrate specificity [Knecht 2002b]
Source tissue in Xenopus laevis: brain [Knecht 2002b]
Subunits in Xenopus laevis: dimer (2 * 26300, recombinant enzyme, SDS-PAGE) [Knecht 2002b]; quarternary structure determination [Knecht 2002b]
Molecular weight in Xenopus laevis: 26300 Da (2 * 26300, recombinant enzyme, SDS-PAGE) [Knecht 2002b]; 46000 Da (recombinant enzyme, native PAGE) [Knecht 2002b]; 49800 Da (recombinant enzyme, gel filtration) [Knecht 2002b]
Cloning in Xenopus laevis: DNA and amino acid sequence determination and analysis, phylogenetic analysis, expression as full length and N-terminally truncated His-tagged enzymes in Escherichia coli [Knecht 2002b]
Purification in Xenopus laevis: recombinant full length and N-terminally truncated His-tagged enzymes, the His-tags are cleaved off [Knecht 2002b]
Names used in Xenopus laevis: the enzyme belongs to the thymidine kinase 2-like, i.e. TK2-like, family of enzymes [Knecht 2002b]; pyrimidine deoxyribonucleoside kinase [Knecht 2002b]; Xen-PyK [Knecht 2002b]

Protein in Oryza sativa Indica Group: cultivar 9311 [Liu 2020]
Natural substrates and products in Oryza sativa Indica Group: ATP + thymidine -> ADP + thymidine 5'-phosphate [Liu 2020]
Function in Oryza sativa Indica Group: physiological function (the enzyme is involved in chloroplast development) [Liu 2020]
Expression in Oryza sativa Indica Group: up-regulated (the enzyme expression is strongly induced by low temperatures (20°C)) [Liu 2020]
Localisation in Oryza sativa Indica Group: chloroplast [Liu 2020]
Source tissue in Oryza sativa Indica Group: leaf [Liu 2020]; node [Liu 2020]
Variants in Oryza sativa Indica Group: L349V (the mutation significantly reduces the enzyme activity) [Liu 2020]
Subunits in Oryza sativa Indica Group: x * 58160, calculated from amino acid sequence [Liu 2020]
Names used in Oryza sativa Indica Group: deoxyribonucleoside kinase [Liu 2020]; dNK [Liu 2020]; white stripe leaf8 [Liu 2020]; WSL8 [Liu 2020]

Protein in Arabidopsis thaliana: studied in [Clausen 2008]
Substrates and products in Arabidopsis thaliana: 2'-deoxyadenosine + ATP -> 2'-deoxyadenosine 5'-phosphate + ADP (specificity constant 33000 per s and M) [Clausen 2008]; 2'-deoxycytidine + ATP -> 2'-deoxycytidine 5'-phosphate + ADP (specificity constant 18000 per s and M) [Clausen 2008]; 2'-deoxyguanosine + ATP -> 2'-deoxyguanosine 5'-phosphate + ADP (specificity constant 10000 per s and M) [Clausen 2008]; 2'-deoxyuridine + ATP -> 2'-deoxyuridine 5'-phosphate + ADP (specificity constant 410 per s and M) [Clausen 2008]; bromovinyldeoxyuridine + ATP -> bromovinyldeoxyuridine 5'-phosphate + ADP (specificity constant 930 per s and M) [Clausen 2008]; difluorodeoxycytidine + ATP -> difluorodeoxycytidine 5'-phosphate + ADP (i.e. gemcitabine. Efficient in vivo phosphorylation, specificity constant 4800 per s and M) [Clausen 2008]; no substrate: deoxythymidine [Clausen 2008]
Cloning in Arabidopsis thaliana: upon expression in Escherichia coli, enzyme sensitizes cells against various nucleic acid analogs such as gemcitabine [Clausen 2008]
Names used in Arabidopsis thaliana: AGCK [Clausen 2008]

Protein in Drosophila melanogaster S-2: S-2 [Munch-Petersen 1998a, Munch-Petersen 1998b]
Substrates and products in Drosophila melanogaster S-2: 2'-deoxycytidine + ATP -> 2'-deoxycytidine 5'-phosphate + ADP [Munch-Petersen 1998a, Munch-Petersen 1998b]; no activity with acyclovir [Munch-Petersen 1998a, Munch-Petersen 1998b]; no activity with TMP [Munch-Petersen 1998a]; CTP has the same phosphotransfer capability as ATP [Munch-Petersen 1998a]; thymidine + ATP -> thymidine 5'-phosphate + ADP [Munch-Petersen 1998a, Munch-Petersen 1998b]; activity with CTP is 110% of the activity ATP [Munch-Petersen 1998b]; no activity with dTMP [Munch-Petersen 1998b]

References:
[Munch-Petersen 1998a] Munch-Petersen, B.; Piskur, J.; Sondergaard, L. The single deoxynucleoside kinase in Drosophila melanogaster, Dm-dNK, is multifunctional and differs from the mammalian deoxynucleoside kinases (1998), Adv. Exp. Med. Biol., 431, 465-469.
[Munch-Petersen 1998b] Munch-Petersen, B.; Piskur, J.; Sondergaard, L. Four deoxynucleoside kinase activities from Drosophila melanogaster are contained within a single monomeric enzyme, a new multifunctional deoxynucleoside kinase (1998), J. Biol. Chem., 273, 3926-3931.
[Knecht 2002b] Knecht, W.; Petersen, G.E.; Munch-Petersen, B.; Piskur, J. Deoxyribonucleoside kinases belonging to the thymidine kinase 2 (TK2)-like group vary significantly in substrate specificity, kinetics and feed-back regulation (2002), J. Mol. Biol., 315, 529-540.
[Knecht 2003] Knecht, W.; Petersen, G.E.; Sandrini, M.P.; Sondergaard, L.; Munch-Petersen, B.; Piskur, J. Mosquito has a single multisubstrate deoxyribonucleoside kinase characterized by unique substrate specificity (2003), Nucleic Acids Res., 31, 1665-1672.
[Clausen 2008] Clausen, A.R.; Girandon, L.; Knecht, W.; Survery, S.; Andreasson, E.; Munch-Petersen, B.; Piskur, J. A multisubstrate deoxyribonucleoside kinase from plants (2008), Nucleic Acids Symp. Ser., 52, 489-490.
[Slot Christiansen 2015] Slot Christiansen, L.; Munch-Petersen, B.; Knecht, W. Non-viral deoxyribonucleoside kinases - diversity and practical use (2015), J. Genet. Genomics, 42, 235-248.
[Liu 2020] Liu, L.; You, J.; Zhu, Z.; Chen, K.; Hu, M.; Gu, H.; Liu, Z.; Wang, Z.; Wang, Y.; Liu, S.; Chen, L.; Liu, X.; Tian, Y.; Zhou, S.; Jiang, L.; Wan, J. White stripe leaf8, encoding a deoxyribonucleoside kinase, is involved in chloroplast development in rice (2020), Plant Cell Rep., 39, 19-33 .